TMIGD2 (Homo sapiens): relations recorded in PhosphoSitePlus

TMIGD2 has its phosphorylation controlled by AKT1 [PMID 19690332, 27838321, 28920928, 31341021, 32978258]; IKBKB [PMID 19690332, 27838321, 28920928, 31341021, 32978258].